Organism: Synechococcus sp. (strain RCC307)

Sub-pathway: chorismate from D-erythrose 4-phosphate and phosphoenolpyruvate
Step 3 of 7: 3-dehydroquinate dehydratase, gene aroQ (SynRCC307_0456), UniProt A5GR50, EC 4.2.1.10
  3-dehydroquinate = 3-dehydroshikimate + H2O [RHEA:21096]
  Evidence for the pathway: by sequence model
Step 5 of 7: Shikimate kinase, gene aroK (SynRCC307_0291), UniProt A5GQN5, EC 2.7.1.71
  shikimate + ATP = 3-phosphoshikimate + ADP + H(+) [RHEA:13121]
  Cofactors: Mg(2+)
  Location: Cytoplasm
  Function: Catalyzes the specific phosphorylation of the 3-hydroxyl group of shikimic acid using ATP as a cosubstrate.
  Evidence for the pathway: by sequence model
Step 6 of 7: 3-phosphoshikimate 1-carboxyvinyltransferase, gene aroA (SynRCC307_1150), UniProt A5GT44, EC 2.5.1.19
  3-phosphoshikimate + phosphoenolpyruvate => 5-O-(1-carboxyvinyl)-3-phosphoshikimate + phosphate [RHEA:21256]
  Location: Cytoplasm
  Function: Catalyzes the transfer of the enolpyruvyl moiety of phosphoenolpyruvate (PEP) to the 5-hydroxyl of shikimate-3-phosphate (S3P) to produce enolpyruvyl shikimate-3-phosphate and inorganic phosphate.
  Evidence for the pathway: by sequence model
Step 7 of 7: Chorismate synthase, gene aroC (SynRCC307_2190), UniProt A5GW34, EC 4.2.3.5
  5-O-(1-carboxyvinyl)-3-phosphoshikimate = chorismate + phosphate [RHEA:21020]
  Cofactors: FMNH2
  Evidence for the pathway: by sequence model

Pathway: chorismate biosynthesis (metabolic intermediate biosynthesis) in Synechococcus sp. (strain RCC307).
